pyranoprofen
Homo sapiens, Comparative Toxicogenomics Database, MeSH C043940

Pyranoprofen results in increased expression of protein:
- AIFM1, BAD, BAX, H2AX, MLKL, RIPK1, RIPK3 (PMID 31765691)

Pyranoprofen results in increased activity of protein:
- CASP2, CASP3, CASP8, CASP9 (PMID 31765691)
- PPARG (PMID 12065695)

Pyranoprofen results in decreased expression of protein:
- BCL2, BCL2L1 (PMID 31765691)

Pyranoprofen results in increased phosphorylation of protein:
- ATM (PMID 31765691)

Pyranoprofen affects the activity of protein:
- CYP4A11 (PMID 37499995)

Pyranoprofen results in increased expression of mRNA:
- PTGS2 (PMID 10594327)

Effects on cell and tissue processes:
- pyranoprofen results in increased apoptotic process, in Cornea, Stromal Cells, Cells, Cultured (PMID 31765691)
- pyranoprofen results in decreased cellular metabolic process, in Cornea, Stromal Cells, Cells, Cultured (PMID 31765691)
- pyranoprofen results in decreased cellular response to cisplatin, in Bronchi, Neuroendocrine Cells, Cell Line, Tumor (PMID 33785417)
- pyranoprofen results in increased cellular response to DNA damage stimulus, in Cornea, Stromal Cells, Cells, Cultured (PMID 31765691)
- [pyranoprofen results in increased negative regulation of mitotic cell cycle] which results in decreased G2/M transition of mitotic cell cycle, in Cornea, Stromal Cells, Cells, Cultured (PMID 31765691)
- [pyranoprofen results in increased negative regulation of mitotic cell cycle] which results in increased mitotic G1 phase, in Cornea, Stromal Cells, Cells, Cultured (PMID 31765691)
- [pyranoprofen results in increased negative regulation of mitotic cell cycle] which results in increased mitotic S phase, in Cornea, Stromal Cells, Cells, Cultured (PMID 31765691)
- pyranoprofen results in increased necroptotic process, in Cornea, Stromal Cells, Cells, Cultured (PMID 31765691)
- [pyranoprofen results in increased necroptotic process] which results in increased expression of MLKL protein, in Cornea, Stromal Cells, Cells, Cultured (PMID 31765691)
- [pyranoprofen results in increased necroptotic process] which results in increased expression of RIPK1 protein, in Cornea, Stromal Cells, Cells, Cultured (PMID 31765691)
- [pyranoprofen results in increased necroptotic process] which results in increased expression of RIPK3 protein, in Cornea, Stromal Cells, Cells, Cultured (PMID 31765691)
- pyranoprofen results in increased negative regulation of mitotic cell cycle, in Cornea, Stromal Cells, Cells, Cultured (PMID 31765691)
- pyranoprofen results in increased reactive oxygen species biosynthetic process, in Cornea, Stromal Cells, Cells, Cultured (PMID 31765691)
- [pyranoprofen results in increased reactive oxygen species biosynthetic process] which results in increased abundance of Reactive Oxygen Species, in Cornea, Stromal Cells, Cells, Cultured (PMID 31765691)
- pyranoprofen affects regulation of mitochondrial membrane potential, in Cornea, Stromal Cells, Cells, Cultured (PMID 31765691)
